Organism: Saccharomyces cerevisiae S288C
EC: 3.1.1.5

## Function
Intracellular phospholipase B that catalyzes the double deacylation of phosphatidylcholine (PC) to glycerophosphocholine (GroPCho). Plays an important role in membrane lipid homeostasis. Responsible for the rapid PC turnover in response to inositol, elevated temperatures, or when choline is present in the growth medium.

## Reactions catalysed
PC(16:0/16:0) + 2 Water => Glycerophosphocholine + Hydrogen Ion + 2 Palmitic acid
LysoPC(14:0/0:0) + Water => Glycerophosphocholine + a carboxylate
LysoPC(16:0/0:0) + Water => Glycerophosphocholine + a carboxylate
LysoPC(10:0) + Water => Glycerophosphocholine + a carboxylate
LysoPC(16:1(9Z)/0:0) + Water => Glycerophosphocholine + a carboxylate
LysoPC(18:0/0:0) + Water => Glycerophosphocholine + a carboxylate
LysoPC(18:1(9Z)/0:0) + Water => Glycerophosphocholine + a carboxylate
LysoPC(20:4(5Z,8Z,11Z,14Z)/0:0) + Water => Glycerophosphocholine + a carboxylate
LysoPC(10:0/0:0) + Water => Glycerophosphocholine + a carboxylate
LysoPC(16:1(11Z)/0:0) + Water => Glycerophosphocholine + a carboxylate
LysoPC(18:2(9Z,11Z)/0:0) + Water => Glycerophosphocholine + a carboxylate

Enzyme or complex: Lysophospholipase NTE1 (NTE1, UniProt Q04958)